DUB family members
Regulation of the Hippo signaling pathway by deubiquitinating enzymes in cancer. Ashley Mussell, et al. Genes Dis. 2019 Dec;6(4):335-341. PMC6888741, F2

Text mining of the figure suggests these Homo sapiens genes: USP4, USP7, USP2, USP6, USP1, USP5, CYLD, USP9Y, USP14, USP8, USP11, USP15, USP9X, USP33, USP20, USP16, USP18, USP26, BAP1
